Possible Homo sapiens genes, matched automatically to the figure's text: MFN1, MFN2, PTMS, CUL1, TXNIP

Caption: a Schematic diagram of PINK1/Parkin‐dependent mitophagy is responsible for apelin‐13‐induced human aortic VSMC proliferation and atherosclerotic lesions. b Schematic diagram of TXNIP-Redd1 expression is a novel signaling pathway that contributes to I/R injury by exaggerating excessive autophagy during reperfusion. c Schematic diagram of lactate-induced EndoMT after MI. d Schematic diagram depicting the proposed signaling mechanisms underlying the effects of CAND1 in the setting of cardiac hypertrophy. e The schematic of omentin1 ameliorated ischemia-induced HF via maintaining mitochondrial dynamical homeostasis and mitophagy. VSMC vascular smooth muscle cells, AS Atherosclerosis, PINK1 phosphatase and tensin homolog (PTEN)‐induced kinase 1, AMPK Adenosine monophosphate‐activated protein kinase, Drp1 dynamin‐related protein 1, Mfn1 and Mfn2 mitochondrial membranes mitofusin 1 and 2, OPA1 optic atrophy 1, Apelin a bioactive peptide and the ligand of the G protein-coupled receptor APJ, parkin E3 ubiquitin-protein ligase parkin, Omentin1 a novel adipokine, Foxo3a forkhead box O3a, CAND1 Cullin-associated and neddylation-dissociated 1 protein, EndoMT Endothelial-to-mesenchymal transition, TGF-β transforming growth factor–β, Snail a zinc finger transcription factor, Cul1 ubiquitin-protein ligase, CnA calcineurin, Atrogin-1 E3 ubiquitin ligases, Adaptor adaptor protein.
Paper: Research progress on post-translational modification of proteins and cardiovascular diseases. XueLi Cheng, et al. Cell Death Discov. 2023;9:275. PMC10382489, F3
Pathway figure: PTMs involve some mechanisms in CVDs
